Curated chemical-gene interactions, Comparative Toxicogenomics Database (part 1 of 2)
Organism: Homo sapiens

The compound results in increased expression of mRNA:
- BRCA2, CASP2, CASP9, CRADD, MLH1, MYOD1, PTEN, RPRM, TNFRSF10D, TP53AIP1, TP63, TP73 (PMID 36235125)
- GPX2, GPX5, GPX7, GSR, GSTZ1, HMOX1, LPO, NFE2L2, NQO1, PTGS1 (PMID 24561720)
- ARHGDIA, LRRC27, NFKBIL1, NME1, RPTOR (PMID 27838343)
- CDKN1A, ESR1, ESR2, TP53 (PMID 30153467)
- ABCB1, CYP3A4 (PMID 19148864)
- PON1 (PMID 15169886)
- SOCS3 (PMID 23782265)

The compound metabolite results in increased expression of mRNA:
- ADGRB1, APAF1, BCL2A1, BIRC5, CASP9, CDC25A, CDKN1A, ESR1, ESR2, FAS, FASLG, GADD45A, GML, HK2, IL6, KAT2B, MDM2, MYOD1, PTTG1, RPRM, TNF, TP53AIP1, TP63, TP73, WT1 (PMID 36235125)

The compound results in decreased activity of protein:
- CYP1A1, CYP1A2, CYP3A4 (PMID 21053930)
- CYP2C19, CYP2C9 (PMID 29753067)
- G6PD, PGD (PMID 25130191)
- MAPK1, MAPK3 (PMID 30431227)
- AKR1C3 (PMID 19007764)
- BACE1 (PMID 31194956)
- CYP19A1 (PMID 15319488)
- CYP2E1 (PMID 33007396)
- KCNH2 (PMID 18057881)
- SLC2A1 (PMID 14642735)

The compound results in increased expression of protein:
- APAF1, ARHGDIA, BAK1, CYCS, LRRC27, MAP3K5, NFKBIL1, NME1, RPTOR (PMID 27838343)
- GCLC, GCLM (PMID 31254498)
- HMOX1, NQO1 (PMID 24561720)
- ESR2 (PMID 30153467)

The compound results in decreased expression of mRNA:
- BAX, BCL2, CCND1, CCNE1, GPER1, MMP2, MMP9 (PMID 30153467)
- DHRS12, PRDX1 (PMID 27838343)
- ESR1 (PMID 24586459)
- JUN (PMID 36235125)

The compound results in decreased expression of protein:
- BCL2L1, DHRS12, PRDX1 (PMID 27838343)
- NANOG, PROM1, SOX2 (PMID 27468969)
- SNAI1, SNAI2 (PMID 30431227)
- GPER1 (PMID 30153467)

The compound results in increased activity of protein:
- CASP3, CASP9 (PMID 19124070)
- ABCC1 (PMID 11306701)
- ESR1 (PMID 10854714)
- ESR2 (PMID 16118406)
- NFE2L2 (PMID 31254498)
- NR1I2 (PMID 25455453)

The compound metabolite results in decreased expression of mRNA:
- BTG2, GPER1, JUN, MIR141 (PMID 36235125)

The compound results in increased expression of protein modified form:
- CASP3, CASP7, CASP9 (PMID 27838343)

The compound binds to protein:
- ESR1 (PMID 19913605)
- ESR2 (PMID 12224631)
- SHBG (PMID 25349334)

The compound results in decreased phosphorylation of protein:
- MAPK1, MAPK3, STAT3 (PMID 27468969)

The compound results in increased phosphorylation of protein:
- MAPK8, MAPK9 (PMID 27838343)

The compound results in decreased expression of mRNA alternative form:
- ESR1 (PMID 30153467)

The compound results in decreased expression of protein alternative form:
- ESR1 (PMID 30153467)

The compound results in increased cleavage of protein:
- PARP1 (PMID 27838343)

Interactions in context:
- the compound inhibits the reaction [ABCB1 protein results in decreased uptake of Daunorubicin] (PMID 34217736)
- the compound inhibits the reaction [Elacridar inhibits the reaction [ABCB1 protein results in decreased uptake of Daunorubicin]] (PMID 34217736)
- the compound promotes the reaction [Elacridar inhibits the reaction [ABCB1 protein results in decreased uptake of Rhodamine 123]] (PMID 34217736)
- [Glutathione co-treated with the compound] inhibits the reaction [ABCC1 protein results in increased uptake of estradiol-17 beta-glucuronide] (PMID 11306701)
- Glutathione promotes the reaction [the compound affects the reaction [ABCC1 protein results in increased uptake of Leukotriene C4]] (PMID 11306701)
- Glutathione promotes the reaction [the compound results in increased activity of ABCC1 protein] (PMID 11306701)
- the compound affects the reaction [ABCC1 protein results in increased uptake of Leukotriene C4] (PMID 11306701)
- the compound inhibits the reaction [ABCC1 protein results in decreased susceptibility to Etoposide] (PMID 16156793)
- the compound inhibits the reaction [ABCC1 protein results in increased export of S-(2,4-dinitrophenyl)glutathione] (PMID 16156793)
- the compound promotes the reaction [ABCC1 protein results in increased hydrolysis of Adenosine Triphosphate] (PMID 16156793)
- the compound promotes the reaction [ABCC1 protein results in increased uptake of Glutathione] (PMID 12485947)
- the compound inhibits the reaction [ABCC4 protein results in increased export of Cyclic GMP] (PMID 16156793)
- the compound promotes the reaction [ABCC4 protein results in increased hydrolysis of Adenosine Triphosphate] (PMID 16156793)
- the compound inhibits the reaction [ABCC5 protein results in decreased susceptibility to Thioguanine] (PMID 16156793)
- the compound inhibits the reaction [ABCC5 protein results in increased export of 2',7'-bis(carboxyethyl)-5(6)-carboxyfluorescein] (PMID 16156793)
- [the compound co-treated with bisphenol A] results in increased expression of ADGRB1 mRNA (PMID 36235125)
- [the compound metabolite co-treated with bisphenol A] results in increased expression of ADGRB1 mRNA (PMID 36235125)
- the compound inhibits the reaction [Tetrachlorodibenzodioxin results in increased phosphorylation of AHR protein] (PMID 20450880)
- the compound binds to and results in decreased activity of AKR1C1 protein (PMID 16962702)
- the compound inhibits the reaction [bisphenol A results in increased activity of AKT1 protein] (PMID 22692793)
- the compound inhibits the reaction [Tetradecanoylphorbol Acetate results in increased phosphorylation of AKT1 protein] (PMID 25866363)
- Fulvestrant inhibits the reaction [[the compound binds to ESR1 protein] which results in increased activity of ALPL protein] (PMID 12650720)
- [the compound binds to ESR1 protein] which results in increased activity of ALPL protein (PMID 12650720)
- [the compound co-treated with bisphenol A] results in increased expression of APAF1 mRNA (PMID 36235125)
- [the compound metabolite co-treated with bisphenol A] results in increased expression of APAF1 mRNA (PMID 36235125)
- the compound inhibits the reaction [[Vehicle Emissions results in increased abundance of Particulate Matter] which results in decreased expression of AQP1 mRNA] (PMID 31301536)
- the compound inhibits the reaction [[Vehicle Emissions results in increased abundance of Particulate Matter] which results in decreased expression of AQP1 protein] (PMID 31301536)
- the compound inhibits the reaction [[Vehicle Emissions results in increased abundance of Particulate Matter] which results in decreased expression of AQP5 mRNA] (PMID 31301536)
- the compound inhibits the reaction [[Vehicle Emissions results in increased abundance of Particulate Matter] which results in decreased expression of AQP5 protein] (PMID 31301536)
- the compound inhibits the reaction [Tetrachlorodibenzodioxin results in increased phosphorylation of ARNT protein] (PMID 20450880)
- [the compound co-treated with bisphenol A] results in increased expression of ATM mRNA (PMID 36235125)
- [the compound metabolite co-treated with bisphenol A] results in increased expression of ATM mRNA (PMID 36235125)
- [the compound co-treated with bisphenol A] results in increased expression of ATR mRNA (PMID 36235125)
- [the compound metabolite co-treated with bisphenol A] results in increased expression of ATR mRNA (PMID 36235125)
- the compound inhibits the reaction [Pyruvaldehyde results in increased expression of BAX protein] (PMID 31254498)
- the compound inhibits the reaction [Tamoxifen results in decreased expression of BAX mRNA] (PMID 30153467)
- [the compound metabolite co-treated with bisphenol A] results in increased expression of BAX mRNA (PMID 36235125)
- Tamoxifen promotes the reaction [the compound results in decreased expression of BAX mRNA] (PMID 30153467)
- [the compound co-treated with bisphenol A] results in increased expression of BBC3 mRNA (PMID 36235125)
- [the compound metabolite co-treated with bisphenol A] results in increased expression of BBC3 mRNA (PMID 36235125)
- the compound inhibits the reaction [[Tritolyl Phosphates co-treated with NADP] results in decreased activity of BCHE protein] (PMID 23085349)
- BCL2 protein results in decreased susceptibility to the compound (PMID 19124070)
- ethyl 2-amino-6-bromo-4-(1-cyano-2-ethoxy-2-oxoethyl)-4H-chromene-3-carboxylate inhibits the reaction [BCL2 protein results in decreased susceptibility to the compound] (PMID 19124070)
- [the compound co-treated with bisphenol A] results in increased expression of BCL2 mRNA (PMID 36235125)
- the compound inhibits the reaction [Pyruvaldehyde results in decreased expression of BCL2 protein] (PMID 31254498)
- [the compound metabolite co-treated with bisphenol A] results in increased expression of BCL2 mRNA (PMID 36235125)
- the compound promotes the reaction [Tamoxifen results in decreased expression of BCL2 mRNA] (PMID 30153467)
- [the compound co-treated with bisphenol A] results in increased expression of BCL2A1 mRNA (PMID 36235125)
- [the compound metabolite co-treated with bisphenol A] results in increased expression of BCL2A1 mRNA (PMID 36235125)
- [the compound co-treated with bisphenol A] results in increased expression of BIRC5 mRNA (PMID 36235125)
- [the compound metabolite co-treated with bisphenol A] results in increased expression of BIRC5 mRNA (PMID 36235125)
- [the compound co-treated with bisphenol A] results in increased expression of BRCA1 mRNA (PMID 36235125)
- [the compound metabolite co-treated with bisphenol A] results in increased expression of BRCA1 mRNA (PMID 36235125)
- [the compound co-treated with bisphenol A] results in increased expression of BRCA2 mRNA (PMID 36235125)
- [the compound metabolite co-treated with bisphenol A] results in increased expression of BRCA2 mRNA (PMID 36235125)
- [the compound co-treated with bisphenol A] results in increased expression of BTG2 mRNA (PMID 36235125)
- [the compound metabolite co-treated with bisphenol A] results in increased expression of BTG2 mRNA (PMID 36235125)
- [the compound co-treated with bisphenol A] results in increased expression of CASP2 mRNA (PMID 36235125)
- [the compound metabolite co-treated with bisphenol A] results in increased expression of CASP2 mRNA (PMID 36235125)
- the compound inhibits the reaction [Pyruvaldehyde results in increased activity of CASP3 protein] (PMID 31254498)
- [the compound co-treated with bisphenol A] results in increased expression of CASP9 mRNA (PMID 36235125)
- the compound inhibits the reaction [Pyruvaldehyde results in increased activity of CASP9 protein] (PMID 31254498)
- [the compound metabolite co-treated with bisphenol A] results in increased expression of CASP9 mRNA (PMID 36235125)
- the compound inhibits the reaction [Trichloroethylene results in decreased activity of CAT protein] (PMID 25855085)
- [the compound metabolite co-treated with bisphenol A] results in increased expression of CCNB1 mRNA (PMID 36235125)
- [Tamoxifen co-treated with the compound] results in decreased expression of CCND1 mRNA (PMID 30153467)
- [the compound co-treated with bisphenol A] results in increased expression of CCNE1 mRNA (PMID 36235125)
- [the compound metabolite co-treated with bisphenol A] results in increased expression of CCNE1 mRNA (PMID 36235125)
- [Tamoxifen co-treated with the compound] results in decreased expression of CCNE1 mRNA (PMID 30153467)
- [the compound co-treated with bisphenol A] results in decreased expression of CCNG1 mRNA (PMID 36235125)
- [the compound metabolite co-treated with bisphenol A] results in increased expression of CCNH mRNA (PMID 36235125)
- [the compound co-treated with bisphenol A] results in increased expression of CDC25A mRNA (PMID 36235125)
- [the compound metabolite co-treated with bisphenol A] results in increased expression of CDC25A mRNA (PMID 36235125)
- [the compound co-treated with bisphenol A] results in increased expression of CDC25C mRNA (PMID 36235125)
- [the compound metabolite co-treated with bisphenol A] results in increased expression of CDC25C mRNA (PMID 36235125)
- [the compound co-treated with bisphenol A] results in decreased expression of CDK1 mRNA (PMID 36235125)
- [the compound metabolite co-treated with bisphenol A] results in increased expression of CDK1 mRNA (PMID 36235125)
- [the compound co-treated with bisphenol A] results in increased expression of CDK4 mRNA (PMID 36235125)
- [the compound co-treated with bisphenol A] results in increased expression of CDKN1A mRNA (PMID 36235125)
- [the compound metabolite co-treated with bisphenol A] results in increased expression of CDKN1A mRNA (PMID 36235125)
- [Tamoxifen co-treated with the compound] results in increased expression of CDKN1A mRNA (PMID 30153467)
- [the compound co-treated with bisphenol A] results in increased expression of CDKN2A mRNA (PMID 36235125)
- the compound inhibits the reaction [[Vehicle Emissions results in increased abundance of Particulate Matter] which results in decreased expression of CFTR mRNA] (PMID 31301536)
- the compound inhibits the reaction [[Vehicle Emissions results in increased abundance of Particulate Matter] which results in decreased expression of CFTR protein] (PMID 31301536)
- [the compound co-treated with bisphenol A] results in increased expression of CHEK1 mRNA (PMID 36235125)
- [the compound metabolite co-treated with bisphenol A] results in increased expression of CHEK1 mRNA (PMID 36235125)
- [the compound co-treated with bisphenol A] results in increased expression of CHEK2 mRNA (PMID 36235125)
- [the compound metabolite co-treated with bisphenol A] results in increased expression of CHEK2 mRNA (PMID 36235125)
- [the compound co-treated with bisphenol A] results in increased expression of CRADD mRNA (PMID 36235125)
- [the compound metabolite co-treated with bisphenol A] results in increased expression of CRADD mRNA (PMID 36235125)
- [the compound results in increased phosphorylation of and results in increased activity of ESR1 protein] which results in increased expression of CTSD mRNA (PMID 24586459)
- the compound inhibits the reaction [Tetradecanoylphorbol Acetate results in increased secretion of CXCL8 protein] (PMID 19135038)
- the compound binds to and results in decreased activity of CYP19A1 protein (PMID 9435150)
- the compound binds to and results in decreased activity of CYP1A1 protein (PMID 11454723)
- the compound inhibits the reaction [Tetrachlorodibenzodioxin results in increased expression of CYP1A1 mRNA] (PMID 11454723)
- the compound binds to and results in decreased activity of CYP1B1 protein (PMID 21053930)
- the compound inhibits the reaction [CYP2C9 protein results in increased hydroxylation of Flurbiprofen] (PMID 21053930)
- [the compound co-treated with bisphenol A] results in increased expression of DNMT1 mRNA (PMID 36235125)
- [the compound metabolite co-treated with bisphenol A] results in increased expression of DNMT1 mRNA (PMID 36235125)
- [the compound co-treated with bisphenol A] results in increased expression of E2F1 mRNA (PMID 36235125)
- [the compound metabolite co-treated with bisphenol A] results in increased expression of E2F1 mRNA (PMID 36235125)
- [the compound co-treated with bisphenol A] results in increased expression of E2F3 mRNA (PMID 36235125)
- [the compound metabolite co-treated with bisphenol A] results in increased expression of E2F3 mRNA (PMID 36235125)
- [the compound co-treated with bisphenol A] results in increased expression of EGFR mRNA (PMID 36235125)
- the compound inhibits the reaction [Tetradecanoylphorbol Acetate results in increased expression of EGFR protein] (PMID 25866363)
- [the compound metabolite co-treated with bisphenol A] results in increased expression of EGFR mRNA (PMID 36235125)
- [the compound co-treated with bisphenol A] results in increased expression of EGR1 mRNA (PMID 36235125)
- [the compound metabolite co-treated with bisphenol A] results in increased expression of EGR1 mRNA (PMID 36235125)
- the compound binds to and results in increased activity of ESR1 protein (PMID 10397250, 9751507)
- [the compound co-treated with bisphenol A] results in increased expression of ESR1 mRNA (PMID 36235125)
- the compound inhibits the reaction [Cycloheximide results in decreased expression of ESR1 protein] (PMID 24586459)
- the compound inhibits the reaction [Estradiol results in decreased expression of ESR1 protein] (PMID 24586459)
- [the compound metabolite co-treated with bisphenol A] results in increased expression of ESR1 mRNA (PMID 36235125)
- the compound promotes the reaction [ESR1 protein binds to ESR1 protein] (PMID 15713566)
- the compound results in increased phosphorylation of and results in increased activity of ESR1 protein (PMID 24586459)
- [the compound results in increased phosphorylation of and results in increased activity of ESR1 protein] which results in increased expression of PGR mRNA (PMID 24586459)
- [the compound results in increased phosphorylation of and results in increased activity of ESR1 protein] which results in increased expression of PSEN2 mRNA (PMID 24586459)
- [SB 203580 co-treated with the compound] results in increased degradation of ESR1 protein (PMID 24586459)
- [Tamoxifen co-treated with the compound] results in decreased expression of ESR1 mRNA (PMID 30153467)
- [Tamoxifen co-treated with the compound] results in decreased expression of ESR1 mRNA alternative form (PMID 30153467)
- [Tamoxifen co-treated with the compound] results in decreased expression of ESR1 protein (PMID 30153467)
- [Tamoxifen co-treated with the compound] results in decreased expression of ESR1 protein alternative form (PMID 30153467)
- bisphenol A inhibits the reaction [the compound metabolite results in increased expression of ESR2 mRNA] (PMID 36235125)
- bisphenol A inhibits the reaction [the compound results in increased expression of ESR2 mRNA] (PMID 36235125)
- the compound binds to and results in increased activity of ESR2 protein (PMID 9751507)
- the compound inhibits the reaction [Estradiol binds to ESR2 protein] (PMID 16566672, 9751507)
- [Tamoxifen co-treated with the compound] results in increased expression of ESR2 mRNA (PMID 30153467)
- [Tamoxifen co-treated with the compound] results in increased expression of ESR2 protein (PMID 30153467)
- [the compound metabolite co-treated with bisphenol A] results in increased expression of FADD mRNA (PMID 36235125)
- [the compound co-treated with bisphenol A] results in increased expression of FAS mRNA (PMID 36235125)
- [the compound metabolite co-treated with bisphenol A] results in increased expression of FAS mRNA (PMID 36235125)
- [the compound co-treated with bisphenol A] results in increased expression of FASLG mRNA (PMID 36235125)
- [the compound metabolite co-treated with bisphenol A] results in increased expression of FASLG mRNA (PMID 36235125)
- [the compound metabolite co-treated with bisphenol A] results in increased expression of FOXO3 mRNA (PMID 36235125)
- [the compound co-treated with bisphenol A] results in increased expression of GADD45A mRNA (PMID 36235125)
- [the compound metabolite co-treated with bisphenol A] results in increased expression of GADD45A mRNA (PMID 36235125)
- NFE2L2 protein affects the reaction [the compound results in increased expression of GCLC protein] (PMID 31254498)
- NFE2L2 protein affects the reaction [the compound results in increased expression of GCLM protein] (PMID 31254498)
- [the compound co-treated with bisphenol A] results in increased expression of GML mRNA (PMID 36235125)
- [the compound metabolite co-treated with bisphenol A] results in increased expression of GML mRNA (PMID 36235125)
- [Tamoxifen co-treated with the compound] results in decreased expression of GPER1 mRNA (PMID 30153467)
- [Tamoxifen co-treated with the compound] results in decreased expression of GPER1 protein (PMID 30153467)
- [Paraquat co-treated with the compound] results in increased expression of GPX2 mRNA (PMID 24561720)
- [Paraquat co-treated with the compound] results in increased expression of GPX3 mRNA (PMID 24561720)
- [Paraquat co-treated with the compound] results in increased expression of GPX5 mRNA (PMID 24561720)
- [Paraquat co-treated with the compound] results in increased expression of GPX7 mRNA (PMID 24561720)
- Paraquat inhibits the reaction [the compound results in increased expression of GSR mRNA] (PMID 24561720)
- Paraquat inhibits the reaction [the compound results in increased expression of GSTZ1 mRNA] (PMID 24561720)
- [the compound co-treated with bisphenol A] results in increased expression of HK2 mRNA (PMID 36235125)
- [the compound metabolite co-treated with bisphenol A] results in increased expression of HK2 mRNA (PMID 36235125)
- [Paraquat co-treated with the compound] results in increased expression of HMOX1 mRNA (PMID 24561720)
- [the compound co-treated with bisphenol A] results in increased expression of IGF1R mRNA (PMID 36235125)
- [the compound metabolite co-treated with bisphenol A] results in increased expression of IGF1R mRNA (PMID 36235125)
- [the compound co-treated with bisphenol A] results in increased expression of IL6 mRNA (PMID 36235125)
- [the compound metabolite co-treated with bisphenol A] results in increased expression of IL6 mRNA (PMID 36235125)
- [the compound co-treated with bisphenol A] results in increased expression of KAT2B mRNA (PMID 36235125)
- [the compound metabolite co-treated with bisphenol A] results in increased expression of KAT2B mRNA (PMID 36235125)
- Amiodarone promotes the reaction [the compound results in decreased activity of KCNH2 protein] (PMID 18057881)
- azimilide promotes the reaction [the compound results in decreased activity of KCNH2 protein] (PMID 18057881)
- dofetilide promotes the reaction [the compound results in decreased activity of KCNH2 protein] (PMID 18057881)
- the compound promotes the reaction [Amiodarone results in decreased activity of KCNH2 protein] (PMID 18057881)
- the compound promotes the reaction [azimilide results in decreased activity of KCNH2 protein] (PMID 18057881)
- the compound promotes the reaction [dofetilide results in decreased activity of KCNH2 protein] (PMID 18057881)
- the compound promotes the reaction [Quinidine results in decreased activity of KCNH2 protein] (PMID 18057881)
- Quinidine promotes the reaction [the compound results in decreased activity of KCNH2 protein] (PMID 18057881)
- [the compound metabolite co-treated with bisphenol A] results in increased expression of KRAS mRNA (PMID 36235125)
- Paraquat inhibits the reaction [the compound results in increased expression of LPO mRNA] (PMID 24561720)
- the compound inhibits the reaction [Tetradecanoylphorbol Acetate results in increased phosphorylation of MAPK1 protein] (PMID 25866363)
- the compound inhibits the reaction [Tetradecanoylphorbol Acetate results in increased phosphorylation of MAPK3 protein] (PMID 25866363)
- [the compound co-treated with bisphenol A] results in increased expression of MCL1 mRNA (PMID 36235125)
- [the compound metabolite co-treated with bisphenol A] results in increased expression of MCL1 mRNA (PMID 36235125)
- [the compound co-treated with bisphenol A] results in increased expression of MDM2 mRNA (PMID 36235125)
- [the compound metabolite co-treated with bisphenol A] results in increased expression of MDM2 mRNA (PMID 36235125)
- [the compound co-treated with bisphenol A] results in increased expression of MDM4 mRNA (PMID 36235125)
- [the compound metabolite co-treated with bisphenol A] results in increased expression of MDM4 mRNA (PMID 36235125)
- the compound inhibits the reaction [bisphenol A results in increased expression of MIR200C mRNA] (PMID 36235125)
- the compound metabolite inhibits the reaction [bisphenol A results in increased expression of MIR200C mRNA] (PMID 36235125)

Compound: naringenin (MeSH C005273)
